Candidate Homo sapiens genes, from OCR of the figure and alias matching: FIS1, OPA1, PINK1, AFM

Caption: This proposed model for the life cycle of a mitochondrion reflects mitochondrial dynamics and turnover (adapted from ()). In a healthy cell, the antagonizing events of mitochondrial fusion and fission are dependent upon mitochondrial membrane potential. Following a mitochondrial fission event, fragmented mitochondria may either maintain an intact membrane potential (green line) or depolarize (red line). Should mitochondrial membrane depolarization take place prior to fission, it is unlikely to proceed to fusion without repolarization. Consequences of depolarization include the production of reactive oxygen species (ROS), increased cytosolic [Ca2+] or loss of ATP with subsequent effects on various types of cell death and/or impaired mitochondrial transport and trafficking. PINK1 lies upstream of parkin in a conserved genetic pathway as indicated. Exactly how this relates to mitochondrial morphology is unclear, but we suggest here that the major effect of PINK1/parkin might be on the turnover of damaged mitochondria and thus may be tangential to the fusion/fission machinery.
Paper: The role of PTEN-induced kinase 1 in mitochondrial dysfunction and dynamics. Kelly Jean Thomas, et al. Int J Biochem Cell Biol. ;41(10):2025-2035. PMC2732569, Figure 2
Pathway figure: The role of PTEN-induced kinase 1 in mitochondrial dysfunction and dynamics
